7-ethyl-14-aminocamptothecin
Homo sapiens, Comparative Toxicogenomics Database, MeSH C558738

Effects on cell and tissue processes:
- 7-ethyl-14-aminocamptothecin results in decreased cell population proliferation, in Lung, Cell Line, Tumor (PMID 21341674)
- 7-ethyl-14-aminocamptothecin results in decreased cell population proliferation, in HT29 Cells (PMID 21341674)
- 7-ethyl-14-aminocamptothecin results in decreased cell population proliferation, in Prostate, Cell Line, Tumor (PMID 21341674)
